AKIRIN1 (akirin 1)
Homo sapiens, CollecTRI2

Regulator class: transcription cofactor
Content: signed links from curated resources and from text mining of abstracts (ExTRI2); counts in brackets are statements of an increase or a decrease

Activated targets (7):
- CDKN1A (cyclin dependent kinase inhibitor 1A): ExTRI2; PMID 30777932
- MAPK14 (mitogen-activated protein kinase 14): ExTRI2; PMID 30777932
- MEF2B (myocyte enhancer factor 2B): ExTRI2 (2 up, 0 down); PMID 30777932
- MYF6 (myogenic factor 6): ExTRI2 (2 up, 0 down); PMID 30777932
- MYH7 (myosin heavy chain 7): ExTRI2; PMID 30746755
- MYOD1 (myogenic differentiation 1): ExTRI2; PMID 23516508
- MYOG (myogenin): ExTRI2; PMID 23516508

Targets with no sign in the literature, given a positive sign by the database's default rules (2):
- MUL1 (mitochondrial E3 ubiquitin protein ligase 1): ExTRI2; PMID 30746755
- TRIM63 (tripartite motif containing 63): ExTRI2; PMID 30746755
